hydroxycobalamin (cpd26049) in ModelSEED biochemistry

formula C62H90CoN13O15P, charge -4, mass 1346.367; SMILES CC1=C2[N]3[Co-3]456([OH])<-[N]7=C1[C@@H](CCC(N)=O)C(C)(C)C7=CC1=[N]->4C(=C(C)C4=[N]->5[C@@](C)([C@H]3[C@H](CC(N)=O)[C@@]2(C)CCC(=O)NC[C@@H](C)OP(=O)([O-])OC2C(O)[C@@H](n3c[n]->6c5cc(C)c(C)cc53)O[C@H]2CO)[C@@](C)(CC(N)=O)[C@@H]4CCC(N)=O)[C@@](C)(CC(N)=O)[C@@H]1CCC(N)=O

Synonyms: Coalpha-[alpha-(5,6-dimethylbenzimidazolyl)]-Cobeta-hydroxocobamide; hydroxocobalamin; vitamin B12a

MetaCyc CPD0-1256

Formed in:
- H2O [inside] + ATP [inside] + hydroxycobalamin [outside] => ADP [inside] + Phosphate [inside] + H+ [inside] + hydroxycobalamin [inside] (rxn18676, EC 3.6.3.33)